Organism: Mus musculus
Source: CORUM
Purification: anti bait coimmunoprecipitation
Reference: PMID 9094713

Subunits (2):
- Rag1 (recombination activating 1): V
- Rag2 (recombination activating gene 2): V

Complex: Rag1-Rag2 protein-DNA complex
Rag1 and Rag2 proteins form a stable complex only in presence of DNA.
Functions: mitotic recombination; DNA binding; nucleus
